MNXR158338: Palmitoyl Coenzyme A Hydrolase

Reaction: CoA + lynenic acid = All-cis-10,13,16,19-docosatetraenoyl-CoA + H2O
Mass and charge balanced.
Compounds:
- CoA (MNXM727276; chebi:57287), C21H32N7O16P3S, charge -4, SMILES CC(C)(COP(=O)([O-])OP(=O)([O-])OC[C@H]1O[C@@H](N2C=NC3=C2N=CN=C3N)[C@H](O)[C@@H]1OP(=O)([O-])[O-])[C@@H](O)C(=O)NCCC(=O)NCCS
- lynenic acid (MNXM744522; chebi:197291), C22H36O2, charge 0, SMILES CC/C=C\C/C=C\C/C=C\C/C=C\CCCCCCCCC(=O)O
- All-cis-10,13,16,19-docosatetraenoyl-CoA (MNXM731010; biggM:CE4854), C43H66N7O17P3S, charge -4, SMILES CC/C=C\C/C=C\C/C=C\C/C=C\CCCCCCCCC(=O)SCCNC(=O)CCNC(=O)C(O)C(C)(C)COP(=O)([O-])OP(=O)([O-])OCC1O[C@H](N2C=NC3=C2N=CN=C3N)C(O)C1OP(=O)([O-])[O-]
- H2O (WATER; mnx:WATER), H2O, charge 0, SMILES [H]O[H]

The same reaction in each source database:
- BiGG HMR_0390 (Palmitoyl Coenzyme A Hydrolase): Coenzyme A + H+ + 10Z,13Z,16Z,19Z-Docosatetraenoic Acid = H2O H2O + All-cis-10,13,16,19-docosatetraenoyl-CoA
